Dietary Fats (part 5 of 22)
Rattus norvegicus, Comparative Toxicogenomics Database, MeSH D004041

- Rosiglitazone inhibits the reaction [Streptozocin promotes the reaction [Dietary Fats results in decreased activity of GSR protein]] (PMID 29441829)
- [Streptozocin co-treated with Dietary Fats] results in decreased activity of GSR protein (PMID 26341651)
- Streptozocin promotes the reaction [Dietary Fats results in decreased activity of GSR protein] (PMID 29441829)
- [2-amino-1-methyl-6-phenylimidazo(4,5-b)pyridine co-treated with Dietary Fats] results in decreased expression of GSTP1 mRNA (PMID 12097258)
- [Diethylnitrosamine co-treated with Phenobarbital co-treated with Dietary Fats] results in increased expression of GSTP1 protein (PMID 36657701)
- agomelatine inhibits the reaction [Dietary Fats results in increased expression of HAVCR1 protein] (PMID 34081941)
- Vildagliptin inhibits the reaction [Dietary Fats results in increased expression of HAVCR1 protein] (PMID 34081941)
- Capsaicin inhibits the reaction [Dietary Fats results in decreased expression of HBG1 protein] (PMID 20359164)
- [Cholecalciferol co-treated with Dietary Fats co-treated with Particulate Matter] results in increased expression of HES1 mRNA (PMID 36603807)
- [Cholecalciferol co-treated with Dietary Fats co-treated with Particulate Matter] results in increased expression of HES1 protein (PMID 36603807)
- [[Dietary Fats co-treated with Cholecalciferol] affects the susceptibility to Particulate Matter] which affects the expression of HES1 protein (PMID 39671242)
- N-(N-(3,5-difluorophenacetyl)alanyl)phenylglycine tert-butyl ester affects the reaction [[[Dietary Fats co-treated with Cholecalciferol] affects the susceptibility to Particulate Matter] which affects the expression of HES1 protein] (PMID 39671242)
- [Ethanol co-treated with Dietary Fats co-treated with Acetylcysteine] results in increased expression of HHIP mRNA (PMID 21051528)
- bicalutamide promotes the reaction [[Streptozocin co-treated with Dietary Fats] results in increased expression of HIF1A protein] (PMID 35151640)
- Diosgenin inhibits the reaction [Dietary Fats results in increased expression of HIF1A mRNA] (PMID 39536891)
- Diosgenin inhibits the reaction [Dietary Fats results in increased expression of HIF1A protein] (PMID 39536891)
- Simvastatin inhibits the reaction [Dietary Fats results in increased expression of HIF1A mRNA] (PMID 39536891)
- Simvastatin inhibits the reaction [Dietary Fats results in increased expression of HIF1A protein] (PMID 39536891)
- [Streptozocin co-treated with Dietary Fats] results in increased expression of HIF1A protein (PMID 35151640)
- [Dietary Fats co-treated with Cholecalciferol] results in increased expression of HMGB1 mRNA (PMID 20519084)
- Simvastatin inhibits the reaction [[Dietary Fats co-treated with Cholecalciferol] results in increased expression of HMGB1 mRNA] (PMID 20519084)
- Atorvastatin inhibits the reaction [Dietary Fats results in increased expression of HMGCR mRNA] (PMID 32048413)
- Biological Products inhibits the reaction [[Dietary Fats co-treated with Sucrose] results in increased expression of HMGCR mRNA] (PMID 31175915)
- Chitosan inhibits the reaction [Dietary Fats results in increased expression of HMGCR mRNA] (PMID 28987369)
- [Dietary Fats co-treated with Caffeine] results in decreased expression of HMGCR mRNA (PMID 29800656)
- [Dietary Fats co-treated with Streptozocin] results in increased expression of HMGCR mRNA (PMID 27488359)
- [Dietary Fats co-treated with Sucrose] results in increased expression of HMGCR mRNA (PMID 31175915)
- [Dietary Fats co-treated with Sucrose] results in increased expression of HMGCR protein (PMID 31175915)
- [Fish Oils co-treated with Chitosan] inhibits the reaction [Dietary Fats results in increased expression of HMGCR mRNA] (PMID 28987369)
- Fish Oils inhibits the reaction [Dietary Fats results in increased expression of HMGCR mRNA] (PMID 28987369)
- [[gluconic acid results in increased abundance of Magnesium] co-treated with [Sodium Selenite results in increased abundance of Selenium]] inhibits the reaction [Dietary Fats results in increased expression of HMGCR mRNA] (PMID 30031400)
- Orlistat inhibits the reaction [Dietary Fats results in increased expression of HMGCR protein] (PMID 25087745)
- piperine inhibits the reaction [Dietary Fats results in increased expression of HMGCR protein] (PMID 25087745)
- Warfarin inhibits the reaction [[Dietary Fats co-treated with Streptozocin] results in increased expression of HMGCR mRNA] (PMID 27488359)
- Phenobarbital inhibits the reaction [Dietary Fats results in increased expression of HMGCS1 mRNA] (PMID 36657701)
- [2-amino-1-methyl-6-phenylimidazo(4,5-b)pyridine co-treated with Dietary Fats] results in decreased expression of HMOX1 mRNA (PMID 12097258)
- [Atorvastatin co-treated with dapagliflozin] inhibits the reaction [[Fructose co-treated with Dietary Fats] results in decreased expression of HMOX1 protein] (PMID 32259528)
- Atorvastatin inhibits the reaction [[Fructose co-treated with Dietary Fats] results in decreased expression of HMOX1 protein] (PMID 32259528)
- bisacurone inhibits the reaction [[Dietary Sugars co-treated with Dietary Fats co-treated with Streptozocin] results in decreased expression of HMOX1 mRNA] (PMID 36510688)
- chromium histidinate inhibits the reaction [Dietary Fats results in decreased expression of HMOX1 protein] (PMID 21539728)
- cobaltiprotoporphyrin inhibits the reaction [Dietary Fats results in decreased expression of HMOX1 protein] (PMID 22193921, 25959017)
- dapagliflozin inhibits the reaction [[Fructose co-treated with Dietary Fats] results in decreased expression of HMOX1 protein] (PMID 32259528)
- [Dietary Carbohydrates co-treated with Dietary Fats] results in decreased expression of HMOX1 protein (PMID 22535755)
- [Dietary Fats co-treated with Dust] affects the expression of HMOX1 mRNA (PMID 34745924)
- [Dietary Fats co-treated with Ethanol] results in decreased expression of HMOX1 mRNA (PMID 30372842)
- [Dietary Fats co-treated with Sucrose] results in decreased expression of HMOX1 mRNA (PMID 39986364)
- [Dietary Sugars co-treated with Dietary Fats co-treated with Streptozocin] results in decreased expression of HMOX1 mRNA (PMID 36510688)
- Dimethyl Fumarate inhibits the reaction [[Streptozocin co-treated with Dietary Fats] results in decreased expression of HMOX1 protein] (PMID 36999408)
- [Fructose co-treated with Dietary Fats] results in decreased expression of HMOX1 protein (PMID 32259528)
- Gallic Acid affects the reaction [[Dietary Fats co-treated with Dust] affects the expression of HMOX1 mRNA] (PMID 34745924)
- gamma-sitosterol inhibits the reaction [[Dietary Fats co-treated with Sucrose] results in decreased expression of HMOX1 mRNA] (PMID 39986364)
- [Glyburide co-treated with Dimethyl Fumarate] inhibits the reaction [[Streptozocin co-treated with Dietary Fats] results in decreased expression of HMOX1 protein] (PMID 36999408)
- Glyburide inhibits the reaction [[Dietary Sugars co-treated with Dietary Fats co-treated with Streptozocin] results in decreased expression of HMOX1 mRNA] (PMID 36510688)
- Glyburide inhibits the reaction [[Streptozocin co-treated with Dietary Fats] results in decreased expression of HMOX1 protein] (PMID 36999408)
- Melatonin inhibits the reaction [[Dietary Fats co-treated with Ethanol] results in decreased expression of HMOX1 mRNA] (PMID 30372842)
- Metformin inhibits the reaction [[Dietary Fats co-treated with Sucrose] results in decreased expression of HMOX1 mRNA] (PMID 39986364)
- Metformin inhibits the reaction [[Streptozocin co-treated with Dietary Fats] results in decreased expression of HMOX1 protein] (PMID 36999408)
- Quercetin inhibits the reaction [[Dietary Carbohydrates co-treated with Dietary Fats] results in decreased expression of HMOX1 protein] (PMID 22535755)
- stannous mesoporphyrin promotes the reaction [cobaltiprotoporphyrin inhibits the reaction [Dietary Fats results in decreased expression of HMOX1 protein]] (PMID 22193921)
- [Streptozocin co-treated with Dietary Fats] results in decreased expression of HMOX1 protein (PMID 36999408)
- tin protoporphyrin IX inhibits the reaction [cobaltiprotoporphyrin inhibits the reaction [Dietary Fats results in decreased expression of HMOX1 protein]] (PMID 25959017)
- Dietary Fats affects the reaction [2-amino-1-methyl-6-phenylimidazo(4,5-b)pyridine results in increased mutagenesis of HRAS gene] (PMID 9433479)
- Ethanol affects the reaction [Dietary Fats affects the expression of HSD11B1 mRNA] (PMID 31811911)
- Ethanol affects the reaction [Dietary Fats affects the expression of HSD11B2 mRNA] (PMID 31811911)
- bisphenol A inhibits the reaction [Dietary Fats results in increased expression of HSD17B3 protein] (PMID 24472609)
- Capsaicin inhibits the reaction [Dietary Fats results in increased expression of HSP27 protein] (PMID 20359164)
- Capsaicin inhibits the reaction [Dietary Fats results in increased expression of HSP90B1 protein] (PMID 20359164)
- agomelatine inhibits the reaction [Dietary Fats results in increased expression of HSPA5 protein] (PMID 34081941)
- Bilirubin inhibits the reaction [[Streptozocin co-treated with Dietary Fats] results in increased expression of HSPA5 mRNA] (PMID 37054934)
- Chlorogenic Acid inhibits the reaction [[Streptozocin co-treated with Dietary Fats co-treated with Fructose] results in increased expression of HSPA5 protein] (PMID 34801538)
- Fenofibrate inhibits the reaction [Dietary Fats results in increased expression of HSPA5 protein] (PMID 38216941)
- hugan qingzhi inhibits the reaction [Dietary Fats results in increased expression of HSPA5 protein] (PMID 38216941)
- Metformin inhibits the reaction [[Streptozocin co-treated with Dietary Fats co-treated with Fructose] results in increased expression of HSPA5 protein] (PMID 34801538)
- Phenobarbital inhibits the reaction [Dietary Fats results in increased expression of HSPA5 mRNA] (PMID 36657701)
- Resveratrol inhibits the reaction [Dietary Fats results in increased expression of HSPA5 protein] (PMID 26055348)
- [Streptozocin co-treated with Dietary Fats co-treated with Fructose] results in increased expression of HSPA5 protein (PMID 34801538)
- [Streptozocin co-treated with Dietary Fats] results in increased expression of HSPA5 mRNA (PMID 37054934)
- Vildagliptin inhibits the reaction [Dietary Fats results in increased expression of HSPA5 protein] (PMID 34081941)
- [2-amino-1-methyl-6-phenylimidazo(4,5-b)pyridine co-treated with Dietary Fats] results in decreased expression of HSPD1 mRNA (PMID 12097258)
- [2-amino-1-methyl-6-phenylimidazo(4,5-b)pyridine co-treated with Dietary Fats] results in increased expression of HSPD1 mRNA (PMID 12097258)
- [2-amino-1-methyl-6-phenylimidazo(4,5-b)pyridine co-treated with Dietary Fats] results in increased expression of HSPE1 mRNA (PMID 12097258)
- [[Air Pollutants results in increased abundance of Ozone] which co-treated with Dietary Fats] results in increased expression of HTR2B mRNA (PMID 36412511)
- 4-(2-methylthiophenyl)-N-(1,2,3,4-tetrahydronaphthalen-1-yl)-1-piperazinehexanamide inhibits the reaction [Dietary Fats promotes the reaction [Isoproterenol results in increased expression of HTR7 mRNA]] (PMID 32329363)
- 4-(2-methylthiophenyl)-N-(1,2,3,4-tetrahydronaphthalen-1-yl)-1-piperazinehexanamide inhibits the reaction [Isoproterenol promotes the reaction [Dietary Fats results in increased expression of HTR7 mRNA]] (PMID 32329363)
- Atorvastatin inhibits the reaction [Dietary Fats promotes the reaction [Isoproterenol results in increased expression of HTR7 mRNA]] (PMID 32329363)
- Atorvastatin inhibits the reaction [Isoproterenol promotes the reaction [Dietary Fats results in increased expression of HTR7 mRNA]] (PMID 32329363)
- Dietary Fats promotes the reaction [Isoproterenol results in increased expression of HTR7 mRNA] (PMID 32329363)
- Isoproterenol promotes the reaction [Dietary Fats results in increased expression of HTR7 mRNA] (PMID 32329363)
- SB 269970 inhibits the reaction [4-(2-methylthiophenyl)-N-(1,2,3,4-tetrahydronaphthalen-1-yl)-1-piperazinehexanamide inhibits the reaction [Dietary Fats promotes the reaction [Isoproterenol results in increased expression of HTR7 mRNA]]] (PMID 32329363)
- SB 269970 inhibits the reaction [4-(2-methylthiophenyl)-N-(1,2,3,4-tetrahydronaphthalen-1-yl)-1-piperazinehexanamide inhibits the reaction [Isoproterenol promotes the reaction [Dietary Fats results in increased expression of HTR7 mRNA]]] (PMID 32329363)
- SB 269970 promotes the reaction [Dietary Fats promotes the reaction [Isoproterenol results in increased expression of HTR7 mRNA]] (PMID 32329363)
- SB 269970 promotes the reaction [Isoproterenol promotes the reaction [Dietary Fats results in increased expression of HTR7 mRNA]] (PMID 32329363)
- [2-amino-1-methyl-6-phenylimidazo(4,5-b)pyridine co-treated with Dietary Fats] results in decreased expression of ICAM1 mRNA (PMID 12097258)
- [Niacin co-treated with Chromium] inhibits the reaction [Dietary Fats results in increased expression of ICAM1 mRNA] (PMID 18622720)
- [Niacin co-treated with Chromium] inhibits the reaction [Dietary Fats results in increased expression of ICAM1 protein] (PMID 18622720)
- [Dietary Fats co-treated with Cholesterol, Dietary co-treated with cyanoginosin LR] results in decreased expression of IFNG mRNA (PMID 34740672)
- [Dietary Fats co-treated with Cholesterol, Dietary co-treated with cyanoginosin LR] results in decreased expression of IFNG protein (PMID 34740672)
- [Dietary Fats co-treated with Dimethylnitrosamine] results in increased expression of IFNG mRNA (PMID 32833043)
- [Dietary Fats co-treated with Ethanol] results in increased expression of IGF1 mRNA (PMID 24275070)
- [Dietary Fats co-treated with Ethanol] results in increased expression of IGF1 protein (PMID 24275070)
- Dimethyl Fumarate inhibits the reaction [[Streptozocin co-treated with Dietary Fats] results in increased expression of IGF1 protein] (PMID 36999408)
- Ethanol affects the reaction [Dietary Fats affects the expression of IGF1 mRNA] (PMID 31811911)
- Ethanol affects the reaction [Dietary Fats affects the expression of IGF1 protein] (PMID 31811911)
- [Glyburide co-treated with Dimethyl Fumarate] inhibits the reaction [[Streptozocin co-treated with Dietary Fats] results in increased expression of IGF1 protein] (PMID 36999408)
- Glyburide inhibits the reaction [[Streptozocin co-treated with Dietary Fats] results in increased expression of IGF1 protein] (PMID 36999408)
- Metformin inhibits the reaction [[Streptozocin co-treated with Dietary Fats] results in increased expression of IGF1 protein] (PMID 36999408)
- [Streptozocin co-treated with Dietary Fats] results in increased expression of IGF1 protein (PMID 36999408)
- [Dietary Fats co-treated with Ethanol] results in increased expression of IGF1R mRNA (PMID 24275070)
- [Dietary Fats co-treated with Streptozocin co-treated with Ovalbumin] results in decreased expression of IGF1R mRNA (PMID 36547818)
- [Dietary Fats co-treated with Streptozocin co-treated with Ovalbumin] results in decreased expression of IGF1R protein (PMID 36547818)
- [Dietary Fats co-treated with Sucrose] results in decreased expression of IGF1R protein (PMID 30461321)
- Ethanol affects the reaction [Dietary Fats affects the expression of IGF1R mRNA] (PMID 31811911)
- Ethanol affects the reaction [Dietary Fats affects the expression of IGF1R protein] (PMID 31811911)
- gamma-sitosterol inhibits the reaction [[Dietary Fats co-treated with Sucrose] results in decreased expression of IGF1R protein] (PMID 30461321)
- Metformin promotes the reaction [[Dietary Fats co-treated with Streptozocin co-treated with Ovalbumin] results in decreased expression of IGF1R mRNA] (PMID 36547818)
- Metformin promotes the reaction [[Dietary Fats co-treated with Streptozocin co-treated with Ovalbumin] results in decreased expression of IGF1R protein] (PMID 36547818)
- 6-chloro-2,3,4,9-tetrahydro-1H-carbazole-1-carboxamide inhibits the reaction [Dietary Fats results in decreased secretion of IL10 protein] (PMID 31981641)
- bisphenol A inhibits the reaction [[Dietary Fats co-treated with 1,2-Dimethylhydrazine] results in decreased secretion of IL10 protein] (PMID 39788208)
- Cholecalciferol inhibits the reaction [Dietary Fats results in decreased expression of IL10 protein] (PMID 29653100)
- cobaltiprotoporphyrin inhibits the reaction [Dietary Fats results in increased expression of IL10 protein] (PMID 25959017)
- [Dietary Fats co-treated with 1,2-Dimethylhydrazine] results in decreased secretion of IL10 protein (PMID 39788208)
- [Dietary Fats co-treated with Cholesterol, Dietary co-treated with cyanoginosin LR] results in decreased expression of IL10 mRNA (PMID 34740672)
- [Dietary Fats co-treated with Cholesterol, Dietary co-treated with cyanoginosin LR] results in decreased expression of IL10 protein (PMID 34740672)
- Metformin inhibits the reaction [[Streptozocin co-treated with Dietary Fats] results in decreased expression of IL10 protein] (PMID 35085591)
- [Streptozocin co-treated with Dietary Fats] results in decreased expression of IL10 protein (PMID 35085591)
- tin protoporphyrin IX inhibits the reaction [cobaltiprotoporphyrin inhibits the reaction [Dietary Fats results in increased expression of IL10 protein]] (PMID 25959017)
- [Dietary Fats co-treated with Cholesterol, Dietary co-treated with cyanoginosin LR] results in decreased expression of IL17A protein (PMID 34740672)
- [Dietary Fats co-treated with Cholesterol, Dietary co-treated with cyanoginosin LR] results in increased expression of IL18 protein (PMID 34740672)
- [Dietary Fats co-treated with Dimethylnitrosamine] results in increased expression of IL18 mRNA (PMID 32833043)
- [Dietary Fats co-treated with estradiol 3-benzoate] results in increased expression of IL18 mRNA (PMID 39368565)
- Dietary Fats promotes the reaction [Lead results in increased cleavage of IL18 protein] (PMID 37244597)
- [Lead co-treated with Dietary Fats] results in increased cleavage of IL18 protein (PMID 37244597)
- Lead promotes the reaction [Dietary Fats results in increased cleavage of IL18 protein] (PMID 37244597)
- 1,3,7,9-tetramethyluric acid inhibits the reaction [[Dietary Fats co-treated with Ethanol co-treated with Carbon Tetrachloride] results in increased expression of IL1B protein] (PMID 35872049)
- 6-chloro-2,3,4,9-tetrahydro-1H-carbazole-1-carboxamide inhibits the reaction [Dietary Fats results in increased secretion of IL1B protein] (PMID 31981641)
- 7,3'-dihydroxy-4'-methoxyisoflavone inhibits the reaction [[Dietary Fats co-treated with Streptozocin] results in increased expression of IL1B protein] (PMID 31726037)
- Atorvastatin inhibits the reaction [[Dietary Fats co-treated with Ergocalciferols] results in increased expression of IL1B protein] (PMID 38213245)
- Atorvastatin inhibits the reaction [Dietary Fats results in increased expression of IL1B protein] (PMID 32048413)
- bisacurone inhibits the reaction [[Dietary Sugars co-treated with Dietary Fats co-treated with Streptozocin] results in increased expression of IL1B protein] (PMID 36510688)
- [bisphenol A co-treated with Dietary Fats co-treated with 1,2-Dimethylhydrazine] results in increased secretion of IL1B protein (PMID 39788208)
- Boron inhibits the reaction [Dietary Fats results in increased expression of IL1B mRNA] (PMID 36419211)
- Coconut Oil inhibits the reaction [Dietary Fats results in increased expression of IL1B mRNA] (PMID 29729307)
- Coconut Oil inhibits the reaction [Dietary Fats results in increased expression of IL1B protein] (PMID 29729307)
- [dapagliflozin co-treated with Atorvastatin] inhibits the reaction [[Dietary Fats co-treated with Fructose] results in increased expression of IL1B protein] (PMID 34939712)
- [Dietary Fats co-treated with Cholesterol, Dietary co-treated with cyanoginosin LR] results in decreased expression of IL1B protein (PMID 34740672)
- [Dietary Fats co-treated with Ergocalciferols] results in increased expression of IL1B protein (PMID 38213245)
- [Dietary Fats co-treated with estradiol 3-benzoate] results in increased expression of IL1B mRNA (PMID 39368565)
- [Dietary Fats co-treated with Ethanol co-treated with Carbon Tetrachloride] results in increased expression of IL1B protein (PMID 35872049)
- [Dietary Fats co-treated with Ethanol] results in increased expression of IL1B protein (PMID 30372842)
- [Dietary Fats co-treated with Fructose] results in increased expression of IL1B protein (PMID 34939712)
- [Dietary Fats co-treated with Streptozocin] inhibits the reaction [Ovalbumin results in increased expression of IL1B protein] (PMID 36547818)
- [Dietary Fats co-treated with Streptozocin] results in increased expression of IL1B protein (PMID 31726037)
- [Dietary Fats co-treated with Sucrose] results in increased expression of IL1B protein (PMID 39986364)
- Dietary Fats promotes the reaction [Ceruletide results in increased expression of IL1B mRNA] (PMID 26873426)
- Dietary Fats promotes the reaction [Ceruletide results in increased secretion of IL1B protein] (PMID 26873426)
- Dietary Fats promotes the reaction [Sevoflurane results in increased expression of IL1B mRNA] (PMID 35174938)
- Dietary Fats promotes the reaction [Sevoflurane results in increased expression of IL1B protein] (PMID 35174938)
- Dietary Fats promotes the reaction [sodium arsenite results in increased expression of IL1B protein] (PMID 38042275)
- [Dietary Sugars co-treated with Dietary Fats co-treated with Streptozocin] results in increased expression of IL1B protein (PMID 36510688)
- Diosgenin inhibits the reaction [Dietary Fats results in increased expression of IL1B protein] (PMID 39536891)
- Ellagic Acid inhibits the reaction [[Streptozocin co-treated with Dietary Fats] results in increased expression of IL1B protein] (PMID 24877639)
- [Fish Oils co-treated with Resveratrol] inhibits the reaction [Dietary Fats results in increased expression of IL1B protein] (PMID 23551926)
- Fish Oils inhibits the reaction [Dietary Fats results in increased expression of IL1B protein] (PMID 23551926)
- Gallic Acid inhibits the reaction [[Streptozocin co-treated with Dietary Fats] results in increased expression of IL1B protein] (PMID 26341651)
- gamma-sitosterol inhibits the reaction [[Dietary Fats co-treated with Sucrose] results in increased expression of IL1B protein] (PMID 39986364)
- Glyburide inhibits the reaction [[Dietary Sugars co-treated with Dietary Fats co-treated with Streptozocin] results in increased expression of IL1B protein] (PMID 36510688)
- hugan qingzhi inhibits the reaction [Dietary Fats results in increased expression of IL1B protein] (PMID 38216941)
- icariin inhibits the reaction [Dietary Fats results in increased expression of IL1B protein] (PMID 37888945)
- [Lead co-treated with Dietary Fats] results in increased cleavage of IL1B protein (PMID 37244597)
- [Lead co-treated with Dietary Fats] results in increased expression of IL1B mRNA (PMID 37244597)
- Melatonin inhibits the reaction [[Dietary Fats co-treated with Ethanol] results in increased expression of IL1B protein] (PMID 30372842)
- Melatonin inhibits the reaction [Dietary Fats results in increased expression of IL1B protein] (PMID 30372842)
- Metformin inhibits the reaction [[Dietary Fats co-treated with Sucrose] results in increased expression of IL1B protein] (PMID 39986364)
- Metformin inhibits the reaction [Dietary Fats results in increased expression of IL1B protein] (PMID 27551045)
- Metformin inhibits the reaction [[Streptozocin co-treated with Dietary Fats] results in increased expression of IL1B protein] (PMID 35085591)
- Metformin promotes the reaction [[Dietary Fats co-treated with Streptozocin] inhibits the reaction [Ovalbumin results in increased expression of IL1B protein]] (PMID 36547818)
- Orlistat inhibits the reaction [Dietary Fats results in increased expression of IL1B mRNA] (PMID 32450208)
- Polyphenols inhibits the reaction [Dietary Fats results in increased expression of IL1B mRNA] (PMID 22715380)
- Polyphenols inhibits the reaction [Dietary Fats results in increased expression of IL1B protein] (PMID 22715380)
- Quercetin inhibits the reaction [Dietary Fats promotes the reaction [Ceruletide results in increased expression of IL1B mRNA]] (PMID 26873426)
- Resveratrol inhibits the reaction [Dietary Fats results in increased expression of IL1B protein] (PMID 23551926, 26055348)
- [Streptozocin co-treated with Dietary Fats] results in increased expression of IL1B protein (PMID 24877639, 26341651, 35085591)
- Taohong Siwu decoction II inhibits the reaction [[Dietary Fats co-treated with Ergocalciferols] results in increased expression of IL1B protein] (PMID 38213245)
- 7,3'-dihydroxy-4'-methoxyisoflavone inhibits the reaction [[Dietary Fats co-treated with Streptozocin] results in increased expression of IL1RL1 mRNA] (PMID 31726037)
- [Dietary Fats co-treated with Streptozocin] results in increased expression of IL1RL1 mRNA (PMID 31726037)
- [Dietary Fats co-treated with Cholesterol, Dietary co-treated with cyanoginosin LR] results in decreased expression of IL2 protein (PMID 34740672)
- [Dietary Fats co-treated with Cholesterol, Dietary co-treated with cyanoginosin LR] results in increased expression of IL22RA1 mRNA (PMID 34740672)
- 7,3'-dihydroxy-4'-methoxyisoflavone inhibits the reaction [[Dietary Fats co-treated with Streptozocin] results in increased expression of IL33 mRNA] (PMID 31726037)
- 7,3'-dihydroxy-4'-methoxyisoflavone inhibits the reaction [[Dietary Fats co-treated with Streptozocin] results in increased expression of IL33 protein] (PMID 31726037)
- [Dietary Fats co-treated with Streptozocin] results in increased expression of IL33 mRNA (PMID 31726037)
- [Dietary Fats co-treated with Streptozocin] results in increased expression of IL33 protein (PMID 31726037)
- [Dietary Fats co-treated with Cholesterol, Dietary co-treated with cyanoginosin LR] results in decreased expression of IL4 protein (PMID 34740672)
- 4-(2-methylthiophenyl)-N-(1,2,3,4-tetrahydronaphthalen-1-yl)-1-piperazinehexanamide inhibits the reaction [Dietary Fats promotes the reaction [Isoproterenol results in increased expression of IL6 mRNA]] (PMID 32329363)
- 4-(2-methylthiophenyl)-N-(1,2,3,4-tetrahydronaphthalen-1-yl)-1-piperazinehexanamide inhibits the reaction [Isoproterenol promotes the reaction [Dietary Fats results in increased expression of IL6 mRNA]] (PMID 32329363)
- 6-chloro-2,3,4,9-tetrahydro-1H-carbazole-1-carboxamide inhibits the reaction [Dietary Fats results in increased secretion of IL6 protein] (PMID 31981641)
- 7,3'-dihydroxy-4'-methoxyisoflavone inhibits the reaction [[Dietary Fats co-treated with Streptozocin] results in increased expression of IL6 protein] (PMID 31726037)
- Atorvastatin inhibits the reaction [[Dietary Fats co-treated with Ergocalciferols] results in increased expression of IL6 protein] (PMID 38213245)
- Atorvastatin inhibits the reaction [Dietary Fats promotes the reaction [Isoproterenol results in increased expression of IL6 mRNA]] (PMID 32329363)
- Atorvastatin inhibits the reaction [Dietary Fats results in increased expression of IL6 protein] (PMID 32048413)
- Atorvastatin inhibits the reaction [Isoproterenol promotes the reaction [Dietary Fats results in increased expression of IL6 mRNA]] (PMID 32329363)
- bisacurone inhibits the reaction [[Dietary Sugars co-treated with Dietary Fats co-treated with Streptozocin] results in increased expression of IL6 protein] (PMID 36510688)
- bisphenol A promotes the reaction [Dietary Fats results in increased expression of IL6 mRNA] (PMID 25112833)
- bisphenol A promotes the reaction [Dietary Fats results in increased expression of IL6 protein] (PMID 25112833)
- [Dietary Fats co-treated with Cholesterol, Dietary co-treated with cyanoginosin LR] results in decreased expression of IL6 protein (PMID 34740672)
- [Dietary Fats co-treated with Dust] affects the expression of IL6 mRNA (PMID 34745924)
- [Dietary Fats co-treated with Ergocalciferols] results in increased expression of IL6 protein (PMID 38213245)
- [Dietary Fats co-treated with estradiol 3-benzoate] results in increased expression of IL6 mRNA (PMID 39368565)
- [Dietary Fats co-treated with Streptozocin co-treated with Plant Extracts] affects the expression of IL6 protein (PMID 21439094)
- [Dietary Fats co-treated with Streptozocin co-treated with Quercetin] affects the expression of IL6 mRNA (PMID 21439094)
- [Dietary Fats co-treated with Streptozocin co-treated with Quercetin] affects the expression of IL6 protein (PMID 21439094)
- [Dietary Fats co-treated with Streptozocin] results in increased expression of IL6 protein (PMID 31726037)
- [Dietary Fats co-treated with Sucrose] results in increased expression of IL6 protein (PMID 39986364)
- Dietary Fats inhibits the reaction [Chlorpyrifos results in increased secretion of IL6 protein] (PMID 31400786)
- Dietary Fats promotes the reaction [Ceruletide results in increased expression of IL6 mRNA] (PMID 26873426)
- Dietary Fats promotes the reaction [Ceruletide results in increased secretion of IL6 protein] (PMID 26873426)
- Dietary Fats promotes the reaction [Isoproterenol results in increased expression of IL6 mRNA] (PMID 32329363)
- Dietary Fats promotes the reaction [Permethrin results in increased expression of IL6 protein] (PMID 34224971)
- Dietary Fats promotes the reaction [Sevoflurane results in increased expression of IL6 mRNA] (PMID 35174938)
- Dietary Fats promotes the reaction [Sevoflurane results in increased expression of IL6 protein] (PMID 35174938)
- [Dietary Sugars co-treated with Dietary Fats co-treated with Streptozocin] results in increased expression of IL6 protein (PMID 36510688)
- Ellagic Acid inhibits the reaction [[Streptozocin co-treated with Dietary Fats] results in increased expression of IL6 protein] (PMID 24877639)
- Gallic Acid affects the reaction [[Dietary Fats co-treated with Dust] affects the expression of IL6 mRNA] (PMID 34745924)
